# Cerebrovascular Disorders
Organism: Homo sapiens
Source: DisGeNet, disease

Members (86):
1. ABCC6, ACE, ACTA2, ACVRL1, ADA2, ADGRG1, ANTXR1, ARX, ATP7A, BRCC3, CCM2, CEP152, CEP63, COL3A1, COL4A1, COL4A2, CPAP, CRB1, DCX, DNA2, EDN1, ELN, ENG, FBN1, FLT4, FLVCR2, FOXF1, GDF2, GLA, GLMN, GNAQ, HBB, HLA-B, HLA-DQB1, HLA-DRB1, HTRA1, JAG1, KRIT1, LAMB1, LAMC3, LARGE1, MEF2C, NDE1, NF1, NIN, NOTCH3, OCLN, OPHN1, PAFAH1B1, PCNT
2. PDCD10, PIK3CA, PIK3R2, PKD1, PKD2, PLAU, POMGNT1, POMT1, POMT2, PTEN, RASA1, RBBP8, RELN, RNF213, RTTN, SAMHD1, SLC2A10, SMAD3, SMAD4, SMARCAL1, SRPX2, STAMBP, TEK, TGFB2, TGFBR1, TGFBR2, THSD1, TRAIP, TUBA1A, TUBA8, TUBB2A, TUBB2B, TUBB3, TUBG1, VLDLR, WDR62